Lisinopril
Bos taurus, Comparative Toxicogenomics Database, MeSH D017706

Lisinopril results in decreased activity of protein:
- ACE (PMID 34352275)
